MTRFR (Homo sapiens): relations recorded in Comparative Toxicogenomics Database

MTRFR is affected by atrazine [PMID 22378314]; cadmium dichloride [PMID 26472689]; diethylstilbestrol [PMID 36621641]; doxorubicin [PMID 29803840]; formaldehyde [PMID 20655997]; hydrogen peroxide [PMID 20044591]; iron dichloride [PMID 35984750]; leflunomide [PMID 28988120]; methylisothiazolinone [PMID 31629900]; methylmercury chloride [PMID 28001369]; paracetamol [PMID 22230336, 26690555, 33387578]; ribonucleotide; urethane [PMID 28818685]; valproic acid [PMID 23179753, 25979313, 28001369].